Glyoxylate Metabolism in Escherichia coli DH1
Subsystem of iECDH1ME8569_1439, a genome-scale metabolic model of Escherichia coli DH1. It holds 4 reactions and 4 genes.
The model file names no subsystems; reactions are grouped by the subsystem or pathway that their identifiers have in BiGG, VMH, KEGG or MetaCyc, so a group may be only a fragment of its pathway.

- 2 Glyoxylate + H+ -> 2-Hydroxy-3-oxopropanoate + CO2 in the cytosol. Glyoxalate carboligase (EC 4.1.1.47), encoded by gcl [ECDH1ME8569_0491]. Rhea 10138, 10139; KEGG R00013; MetaNetX MNXR100303.
- ATP + (R)-Glycerate -> 3-Phospho-D-glycerate + ADP + H+ in the cytosol. Glycerate kinase (EC 2.7.1.31), encoded by glxK [ECDH1ME8569_0498]. Rhea 23518, 23519; KEGG R01514; MetaNetX MNXR100328.
- Glyoxylate + H+ + NADH -> Glycolate + NAD+ in the cytosol. Glycolate dehydrogenase (NAD) (EC 1.1.1.79, 1.1.1.26, 1.1.1.29), encoded by ghrB [ECDH1ME8569_3432] or ghrA. Rhea 18231, 18230; KEGG R00717; MetaNetX MNXR100331.
- Glyoxylate + H+ + NADPH -> Glycolate + NADP+ in the cytosol. Glycolate dehydrogenase (NADP) (EC 1.1.1.79), encoded by ghrA or ghrB [ECDH1ME8569_3432]. Rhea 10995, 10994; KEGG R00465; MetaNetX MNXR100332.